FDPS (farnesyl diphosphate synthase)
Signalling relations curated in SPIKE. Organism: Homo sapiens.

Interacts with: NCOA5 (IP) [PMID 16713569]; FGFR1 (IP) [PMID 16713569]; DDX4 (IP) [PMID 16713569]; ATXN1 (IP) [PMID 16713569]